MNXR156187: Transport of Estrone, Extracellular

Reaction: H(+) [side 1] + ADP [side 1] + estrone [side 2] + phosphate [side 1] = ATP [side 1] + estrone [side 1] + H2O [side 1]
Mass and charge balanced. Transport between compartments.

The same reaction in each source database:
- BiGG ESTRONEte (Transport of Estrone, Extracellular): ADP C10H12N5O10P2 [cytosol] + H+ [cytosol] + Phosphate [cytosol] + Estrone cytosol [extracellular] = ATP C10H12N5O13P3 [cytosol] + H2O H2O [cytosol] + Estrone cytosol [cytosol]
- VMH ESTRONEte: Water [cytosol] + ATP [cytosol] + estrone [cytosol] => h [cytosol] + ADP [cytosol] + hydrogenphosphate [cytosol] + estrone [extracellular]
